Pathway: urea degradation
Organism: Acinetobacter baumannii (strain AB0057)

Class: Nitrogen metabolism

Sub-pathway: CO(2) and NH(3) from urea (urease route)
Step 1 of 1: Urease subunit gamma, gene ureA (AB57_1092), UniProt B7I8T3, EC 3.5.1.5
  urea + 2 H2O + H(+) = hydrogencarbonate + 2 NH4(+) [RHEA:20557]
  Location: Cytoplasm
  Evidence for the pathway: by sequence model
Step 1 of 1: Urease subunit beta, gene ureB (AB57_1093), UniProt B7I8T4, EC 3.5.1.5
  urea + 2 H2O + H(+) = hydrogencarbonate + 2 NH4(+) [RHEA:20557]
  Location: Cytoplasm
  Evidence for the pathway: by sequence model
